Possible Homo sapiens genes, matched automatically to the figure's text: PRDX5, TMED7, LINC01194, DGAT1, PPAT, GPAM, REG3A, ASAP2, MRPS30, PAPOLA, PDAP1, TUSC2, ASAP1

Caption: Overview of neutral lipid biosynthesis in bacteria. WE pathways are shown in blue while a scheme of the Kennedy route for TAG is shown in pink. Circles indicate compounds participating in each route. To give the fatty alcohol in WE synthesis, Acinetobacter calcoaceticus (dotted line) employs two steps. A second pathway is present in Marinobacter aquaeolei (continuous line) that in one step through a FAR gives the fatty alcohol. The final reaction involves the bifunctional WS/DGAT that utilizes a fatty acyl-CoA and diacylglycerol to form TAG.
Paper: Rhodococcus as Biofactories for Microbial Oil Production. Héctor M. Alvarez, et al. Molecules. 2021 Aug;26(16):4871. PMC8401914, F3
Pathway figure: Rhodococcus as Biofactories for Microbial Oil Production
